Relations between molecules in a Homo sapiens pathway from INOH.
Pathway Commons derived these pairs by rule from the database's reactions. Any PMIDs belong to those reactions, and may not test the pair. Where INOH names a whole class, such as kinases, every member is listed, tested or not.

- Phosphatidylserine is consumed under control of PISD.
- S-Adenosyl-L-methionine is consumed under control of GAMT, GNMT, PEMT.
- acceptor is consumed under control of DMGDH.
- succinyl-CoA is consumed under control of ALAS1, ALAS2.
- glycine is consumed under control of ALAS1, ALAS2 [PMID 2263504]; DAO, GARS1; GLDC [PMID 15355973]; GNMT [PMID 10843803, 11810299].
- sarcosine is consumed under control of PIPOX [PMID 10444331, 10642506].
- lipoylprotein is consumed under control of GLDC [PMID 15355973].
- O-phospho-L-serine is consumed under control of PSPH [PMID 9188776, 9573387].
- phosphatidylethanolamine is consumed under control of PEMT.
- guanidinoacetic acid is consumed under control of GAMT [PMID 2001229, 8651275].
- Each of L-threonine, tRNA(Thr) is consumed under control of TARS1.
- L-serine is consumed under control of CBS, SARS1; SDS [PMID 2674117].
- methylglyoxal is consumed under control of AKR1B10, HSD17B12, NSDHL, PTGR1.
- L-cystathionine is consumed under control of CTH [PMID 10212249, 10727430, 15189131, 19261609].
- L-homocysteine is consumed under control of BHMT [PMID 9281325]; CBS.
- N,N-dimethylglycine is consumed under control of DMGDH [PMID 1123190, 10767172].
- glycine betaine is consumed under control of BHMT [PMID 8798461, 9281325, 18230605, 18457970, 23665415].
- aminoacetone is consumed under control of AOC1, AOC2, AOC3, MAOA, MAOB.
- tRNA(Gly) is consumed under control of GARS1.
- tRNA(Ser) is consumed under control of SARS1.
- Phosphatidylserine is used to produce phosphatidylethanolamine.
- S-Adenosyl-L-methionine is used to produce S-Adenosyl-L-homocysteine, creatine, phosphatidyl-N-methylethanolamine, sarcosine.
- acceptor is used to produce sarcosine; formaldehyde [PMID 423207, 1976062, 8301571, 15734728]; hydrogen donor [PMID 423207, 1976062, 8301571, 14004224, 14257634, 15734728].
- succinyl-CoA is used to produce 5-aminolevulinic acid, coenzyme A.
- glycine is used to produce Gly-tRNA(Gly), S-Adenosyl-L-homocysteine, ammonia, coenzyme A, glyoxylic acid; sarcosine [PMID 10843803, 11810299]; adenosine 5'-monophosphate [PMID 911815, 1874447, 1998498, 2176490, 2785919, 3170595 and 24 more]; hydrogen peroxide [PMID 9038835]; S(8)-aminomethyldihydrolipoylprotein [PMID 15355973]; 5-aminolevulinic acid [PMID 2263504].
- sarcosine is used to produce glycine [PMID 10444331, 10642506]; formaldehyde, hydrogen peroxide [PMID 10642506].
- lipoylprotein is used to produce S(8)-aminomethyldihydrolipoylprotein [PMID 15355973].
- O-phospho-L-serine is used to produce L-serine [PMID 9188776, 9573387].
- phosphatidylethanolamine is used to produce S-Adenosyl-L-homocysteine, phosphatidyl-N-methylethanolamine.
- guanidinoacetic acid is used to produce S-Adenosyl-L-homocysteine; creatine [PMID 2001229].
- L-threonine is used to produce adenosine 5'-monophosphate [PMID 911815, 1874447, 1998498, 2176490, 2785919, 3170595 and 23 more]; Thr-tRNA(Thr).
- L-serine is used to produce Pyruvic acid, Ser-tRNA(Ser), ammonia; adenosine 5'-monophosphate [PMID 911815, 1874447, 1998498, 2176490, 2785919, 3170595 and 23 more]; 2-aminoacrylic acid [PMID 2674117]; L-cystathionine [PMID 681363, 9790750].
- methylglyoxal is used to produce hydroxyacetone [PMID 1537826, 9823300, 12071861].
- L-cystathionine is used to produce 2-Oxo-butanoic acid; ammonia [PMID 10212249, 19261609]; L-cysteine [PMID 10727430, 15189131].
- L-homocysteine is used to produce L-methionine [PMID 8968736, 9013615, 9281325]; L-cystathionine [PMID 681363, 9790750]; N,N-dimethylglycine [PMID 9281325].
- N,N-dimethylglycine is used to produce formaldehyde, sarcosine [PMID 1123190, 10767172]; hydrogen donor.
- glycine betaine is used to produce L-methionine, N,N-dimethylglycine [PMID 9281325].
- 2-amino-3-oxobutanoic acid is used to produce aminoacetone.
- aminoacetone is used to produce ammonia, hydrogen peroxide, methylglyoxal.
- tRNA(Gly) is used to produce Gly-tRNA(Gly), adenosine 5'-monophosphate.
- tRNA(Ser) is used to produce Ser-tRNA(Ser), adenosine 5'-monophosphate.
- tRNA(Thr) is used to produce Thr-tRNA(Thr), adenosine 5'-monophosphate.
- Each of AKR1B10, HSD17B12, NSDHL, PTGR1 controls production of hydroxyacetone.
- Each of ALAS1, ALAS2 controls production of coenzyme A; 5-aminolevulinic acid [PMID 2263504].
- AOC1 controls production of ammonia [PMID 19764817]; hydrogen peroxide [PMID 2051998, 3111885, 7040832, 8144586, 8920635, 9119395 and 11 more]; methylglyoxal.
- AOC2 controls production of ammonia [PMID 17400359, 19588076]; hydrogen peroxide [PMID 4156831, 8255365, 8920635, 9653080, 9924972, 10389141 and 7 more]; methylglyoxal.
- AOC3 controls production of ammonia [PMID 9653080, 16081681, 17400359, 19588076]; hydrogen peroxide [PMID 2051998, 3111885, 4156831, 7040832, 8255365, 8920635 and 19 more]; methylglyoxal [PMID 10328770, 12878330].
- BHMT controls production of L-methionine, N,N-dimethylglycine [PMID 9281325].
- CBS controls production of L-cystathionine [PMID 10052942, 11524006].
- CTH controls production of 2-Oxo-butanoic acid; ammonia [PMID 6456763, 10212249, 11578145, 16037612, 16444005, 17451884 and 2 more]; L-cysteine [PMID 10727430, 15189131].
- DAO controls production of ammonia; hydrogen peroxide [PMID 8103425, 9153402, 16141519, 16616139, 17088322]; glyoxylic acid [PMID 16616139, 17088322].
- DMGDH controls production of sarcosine [PMID 1123190, 10767172]; formaldehyde [PMID 1123190, 10767172, 11231903]; hydrogen donor.
- GAMT controls production of S-Adenosyl-L-homocysteine; creatine [PMID 2001229].
- GARS1 controls production of Gly-tRNA(Gly), adenosine 5'-monophosphate.
- GLDC controls production of S(8)-aminomethyldihydrolipoylprotein [PMID 15355973].
- GNMT controls production of S-Adenosyl-L-homocysteine; sarcosine [PMID 10843803, 11810299].
- MAOA controls production of ammonia [PMID 4398930, 6408492, 8211186, 8515683]; hydrogen peroxide [PMID 2764901, 3996536, 4156831, 4398930, 6408492, 8211186 and 12 more]; methylglyoxal.
- MAOB controls production of ammonia [PMID 4016087, 6788990]; hydrogen peroxide [PMID 3996536, 4016087, 4156831, 6788990, 8255365, 8920635 and 9 more]; methylglyoxal.
- PEMT controls production of S-Adenosyl-L-homocysteine, phosphatidyl-N-methylethanolamine.
- PIPOX controls production of glycine [PMID 10444331, 10642506]; hydrogen peroxide [PMID 10642506, 10772957, 24043460]; formaldehyde [PMID 10642506].
- PISD controls production of phosphatidylethanolamine [PMID 9370338, 15052331].
- PSPH controls production of L-serine [PMID 9188776, 9573387].
- SARS1 controls production of Ser-tRNA(Ser), adenosine 5'-monophosphate.
- SDS controls production of Pyruvic acid, ammonia; 2-aminoacrylic acid [PMID 2674117].
- TARS1 controls production of Thr-tRNA(Thr), adenosine 5'-monophosphate.
- S-Adenosyl-L-methionine reacts with glycine, guanidinoacetic acid, phosphatidylethanolamine.
- acceptor reacts with N,N-dimethylglycine.
- succinyl-CoA reacts with glycine.
- glycine reacts with lipoylprotein [PMID 15355973]; tRNA(Gly).
- L-threonine reacts with tRNA(Thr).
- L-serine reacts with L-homocysteine [PMID 681363, 9790750]; tRNA(Ser).
- L-homocysteine reacts with glycine betaine [PMID 9281325].

Genes (27): AKR1B10, ALAS1, ALAS2, AOC1, AOC2, AOC3, BHMT, CBS, CTH, DAO, DMGDH, GAMT, GARS1, GLDC, GNMT, HSD17B12, MAOA, MAOB, NSDHL, PEMT, PIPOX, PISD, PSPH, PTGR1, SARS1, SDS, TARS1
Small molecules (43): 2-Oxo-butanoic acid; 2-amino-3-oxobutanoic acid; 2-aminoacrylic acid; 5-aminolevulinic acid; Gly-tRNA(Gly); L-cystathionine; L-cysteine; L-homocysteine; L-methionine; L-serine; L-threonine; N,N-dimethylglycine; O-phospho-L-serine; Phosphatidylserine; Pyruvic acid; S(8)-aminomethyldihydrolipoylprotein; S-Adenosyl-L-homocysteine; S-Adenosyl-L-methionine; Ser-tRNA(Ser); Thr-tRNA(Thr); acceptor; adenosine 5'-monophosphate; aminoacetone; ammonia; coenzyme A; creatine; formaldehyde; glycine; glycine betaine; glyoxylic acid; guanidinoacetic acid; hydrogen donor; hydrogen peroxide; hydroxyacetone; lipoylprotein; methylglyoxal; phosphatidyl-N-methylethanolamine; phosphatidylethanolamine; sarcosine; succinyl-CoA; tRNA(Gly); tRNA(Ser); tRNA(Thr)

Pathway: Glycine and Serine metabolism ( Glycine and Serine metabolism )